Organism: Homo sapiens
Source: DisGeNet, disease

Members (115):
- ABCC4, ABLIM1, ADARB2, AFF3, AGBL4, AKAP7, ANO4, APPL2, ATP1B1, BCAR3, BPIFA2, C19orf18, C5orf63, CADPS2, CCDC91, CD274, CDCP1, CDH13, CERS6, CFTR, CHCHD3, CHD1L, CHRM2, CHRNA5, CNR1, COLEC12, CSMD1, CSMD3, CSRNP3, CSRP3, CTNNA3, CXCL14, CYP2D6, DDX1, DNAH8, DOCK1, DRD2, DSCAM, EHHADH, EIPR1, ETV6, FAAH, FAM184A, FAM184B, FARP1, FHIT, FHOD3, FKBP15, FRMD4A, GBA3
- GRIA4, GRIK2, GRM5, GRM7, HSPA12A, HYCC1, INSR, KLF12, LDLRAD3, LIMCH1, LRMDA, MACROD2, MKNK1, MPC1, MPP7, MSRA, MYO5C, MYO6, NME7, NPY, NRCAM, NRXN3, OPRD1, OPRM1, OR51E1, PACS1, PARVA, PATJ, PBX1, PCDH15, PDE1C, PIWIL1, PLA2R1, PMAIP1, POLR1D, PRKCE, PRKCH, PRPF4, QSOX1, RAD51B, RHBDD3, RTL6, SAMD4A, SEMA6D, SLC10A2, SLC22A3, SLC2A13, SLC45A2, SLC6A4, SLK
- SPMIP5, SYNE1, TENM2, THSD4, TIAM2, TMPRSS7, TTC21B, WDR11, XKR4, XPO6, XYLT1, ZNF366, ZNF385D, ZNF606, ZNF804A

Category: Substance Dependence